A biosynthetic gene cluster
Organism: Streptomyces lavendulae (NCBI taxon 1914)
Biosynthetic class: NRPS, Type I
Locus: DQ838002.1
Annotation: completeness unknown, quality questionable.

Genes, in cluster order
- ABQ41256.1: tyrosinase
- ABQ41257.1: tyrosinase co-factor. predicted role: biosynthetic; domains melC
- ABQ41258.1: putative translation initiation inhibitor
- ABQ41259.1: putative transcriptional regulator
- ABQ41260.1: hypothetical protein
- ABQ41261.1: putative methyltransferase. predicted role: biosynthetic, additional
- ABQ41262.1: hypothetical protein
- ABQ42336.1: hypothetical protein
- ABQ41263.1: glyoxalase/bleomycin resistance protein/dioxygenase
- ABI22116.1: hypothetical protein
- sfmR1 (ABI22117.1): transcriptional regulator. predicted role: regulatory
- sfmO1 (ABI22118.1): oxidoreductase. predicted role: biosynthetic, additional
- sfmR2 (ABI22119.1): transcriptional regulatory protein
- sfmCy1 (ABI22120.1): oxidoreductase. predicted role: biosynthetic, additional
- sfmG (ABI22121.1): transmembrane efflux protein. predicted role: transport
- sfmH (ABI22122.1): UV-repair protein. predicted role: transport
- sfmO2 (ABI22123.1): monooxygenase. predicted role: biosynthetic, additional
- sfmM1 (ABI22124.1): SAM-dependent methyltransferase. predicted role: biosynthetic, additional; domain order oMT
- sfmI (ABI22125.1): hypothetical protein
- sfmJ (ABI22126.1): pyridoxamine 5'-phosphate oxidase-related protein
- sfmO3 (ABI22127.1): cytochrome P450 hydroxylase. predicted role: biosynthetic, additional; domains p450
- sfmK (ABI22128.1): ferredoxin-like protein
- sfmCy2 (ABI22129.1): oxidoreductase. predicted role: biosynthetic, additional
- sfmO4 (ABI22130.1): cytochrome P450 hydroxylase. predicted role: biosynthetic, additional; domains p450
- sfmA (ABI22131.1): putative non-ribosomal peptide synthetase. predicted role: biosynthetic; domain order CAL_domain - Condensation_LCL - AMP-binding - PCP
- sfmB (ABI22132.1): putative non-ribosomal peptide synthetase. predicted role: biosynthetic; domain order Condensation_LCL - AMP-binding - PCP
- sfmC (ABI22133.1): putative non-ribosomal peptide synthetase. predicted role: biosynthetic; domain order AMP-binding - PCP - TD
- sfmD (ABI22134.1): hypothetical protein
- sfmE (ABI22135.1): putative peptidase
- sfmF (ABI22136.1): MbtH-like domain protein. predicted role: biosynthetic, additional
- SfmM2 (ABI22137.1): methyltransferase. predicted role: biosynthetic, additional
- sfmR3 (ABI22138.1): transcriptional regulatory protein
- sfmO5 (ABI22139.1): prephenate dehydrogenase
- sfmS1 (ABI22140.1): putative adenosylhomocysteinase. predicted role: biosynthetic, additional; domains 2-Hacid_dh_C
- sfmS2 (ABI22141.1): N5, N10-methylen-tetrahydrofolate reductase
- sfmS3 (ABI22142.1): putative methionine synthase
- sfmS4 (ABI22143.1): putative adenosine kinase. predicted role: biosynthetic, additional
- sfmS5 (ABI22144.1): putative S-adenosylmethionine synthetase
- sfmM3 (ABI22145.1): SAM-dependent methyltransferase. predicted role: biosynthetic, additional
- sfmO6 (ABI22146.1): oxygenase. predicted role: biosynthetic, additional
- ABI22147.1: cofilin
- ABI22148.1: putative RNA polymerase ECF-subfamily sigma factor
- ABQ41264.1: putative DNA ligase
- ABQ41265.1: hypothetical protein
- ABQ41266.1: unknonw
- ABQ41267.1: neuromedin U receptor 1
- ABQ41268.1: hypothetical protein

Assembly line
Modules named Unk have no recorded position, so they may be out of order or listed twice.
Module Unk01 on sfmA (NRPS type1): adenylation selecting alanine [ATP-PPi exchange assay; Structure-based inference; Homology]
Module Unk02 on sfmB (NRPS type1): adenylation selecting glycine [ATP-PPi exchange assay; Structure-based inference; Homology]
Module Unk03 on sfmC (NRPS type1): adenylation selecting 3-hydroxy-O-methyl-5-methyltyrosine [ATP-PPi exchange assay; Structure-based inference; Homology]

References: PMID 17981978

This cluster makes saframycin A, saframycin B (MIBiG BGC0000422).

Compounds
- saframycin A: C29H30N4O8, 562.2064 Da; SMILES CC1=C(C(=O)C2=C(C1=O)C[C@H]3[C@H]4C5=C(C[C@H](N4C)[C@@H](N3[C@H]2CNC(=O)C(=O)C)C#N)C(=O)C(=C(C5=O)OC)C)OC; bioactivity: antibacterial, cytotoxic; database ids pubchem:3086522, pubchem:100594
- saframycin B: C28H31N3O8, 537.2111 Da; SMILES CC1=C(C(=O)C2=C(C1=O)C[C@@H]3CN4[C@H]([C@H]2N3C)CC5=C([C@@H]4CNC(=O)C(=O)C)C(=O)C(=C(C5=O)C)OC)OC; bioactivity: antibacterial, cytotoxic; database ids pubchem:171748